Organism: Homo sapiens
Source: CollecTRI2
Regulator class: transcription cofactor
Content: signed links from curated resources and from text mining of abstracts (ExTRI2); counts in brackets are statements of an increase or a decrease

Activated targets (7):
- ESRRB (estrogen related receptor beta): ExTRI2; PMID 28892074
- PODXL (podocalyxin like): ExTRI2; PMID 19050011
- EGFR (epidermal growth factor receptor): ExTRI2; PMID 36756695
- CASP3 (caspase 3): ExTRI2; PMID 33426068
- BAX (BCL2 associated X, apoptosis regulator): ExTRI2; PMID 33426068
- LIN28A (lin-28 RNA binding posttranscriptional regulator A): ExTRI2; PMID 28892074
- FBXO32 (F-box protein 32): ExTRI2; PMID 36961398

Repressed targets (10):
- MMP2 (matrix metallopeptidase 2): ExTRI2; PMID 33426068
- SYNJ1 (synaptojanin 1): ExTRI2; PMID 21932368
- WT1 (WT1 transcription factor): ExTRI2 (2 up, 7 down); PMID 14701728, 33426068, 34508900, 23579388, 21269271, 25252218, 33615732, 23179057 and 2 more
- SRPK1 (SRSF protein kinase 1): ExTRI2; PMID 33017668
- ITGB3 (integrin subunit beta 3): ExTRI2; PMID 37619639
- DCSTAMP (dendrocyte expressed seven transmembrane protein): ExTRI2; PMID 37619639
- BCL2 (BCL2 apoptosis regulator): ExTRI2; PMID 33426068
- MMP9 (matrix metallopeptidase 9): ExTRI2 (0 up, 2 down); PMID 37619639, 33426068
- CTNNB1 (catenin beta 1): ExTRI2; PMID 33426068
- CTSK (cathepsin K): ExTRI2; PMID 37619639

Targets with no sign in the literature, given a positive sign by the database's default rules (3):
- BAK1 (BCL2 antagonist/killer 1): ExTRI2; PMID 19050011
- MYC (MYC proto-oncogene, bHLH transcription factor): ExTRI2; PMID 19050011
- SPTBN2 (spectrin beta, non-erythrocytic 2): ExTRI2; PMID 37153896

Regulator: BASP1 (brain abundant membrane attached signal protein 1)
